Pathway: pyridoxal 5'-phosphate salvage
Organism: Ectopseudomonas mendocina (strain ymp) (Pseudomonas mendocina)

Class: Cofactor metabolism

Sub-pathway: pyridoxal 5'-phosphate from pyridoxamine 5'-phosphate
Step 1 of 1: Pyridoxine/pyridoxamine 5'-phosphate oxidase, gene pdxH (Pmen_1436), UniProt A4XS85, EC 1.4.3.5
  pyridoxamine 5'-phosphate + O2 + H2O = pyridoxal 5'-phosphate + H2O2 + NH4(+) [RHEA:15817]
  pyridoxine 5'-phosphate + O2 = pyridoxal 5'-phosphate + H2O2 [RHEA:15149]
  Cofactors: FMN
  Function: Catalyzes the oxidation of either pyridoxine 5'-phosphate (PNP) or pyridoxamine 5'-phosphate (PMP) into pyridoxal 5'-phosphate (PLP).
  Evidence for the pathway: by sequence model

Sub-pathway: pyridoxal 5'-phosphate from pyridoxine 5'-phosphate
Step 1 of 1: Pyridoxine/pyridoxamine 5'-phosphate oxidase, gene pdxH (Pmen_1436), UniProt A4XS85, EC 1.4.3.5
  pyridoxamine 5'-phosphate + O2 + H2O = pyridoxal 5'-phosphate + H2O2 + NH4(+) [RHEA:15817]
  pyridoxine 5'-phosphate + O2 = pyridoxal 5'-phosphate + H2O2 [RHEA:15149]
  Cofactors: FMN
  Function: Catalyzes the oxidation of either pyridoxine 5'-phosphate (PNP) or pyridoxamine 5'-phosphate (PMP) into pyridoxal 5'-phosphate (PLP).
  Evidence for the pathway: by sequence model
